DnrK, O-methyltransferase (MITE MITE0000492; uniprot Q06528, genpept AAA26712.1)

Organism: Streptomyces peucetius
Cofactors: SAM
DnrK also known as Carminomycin 4-O-methyltransferase is involved in the biosynthesis of anthracycline daunorubicin.

Reaction 1: methylation. DnrK catalyzes the methylation of the 4-hydroxyl group in tetracyclic ring system of carminomycin to form daunorubicin
  CC(=O)[C@]1(O)Cc2c(O)c3c(c(O)c2[C@@H](O[C@H]2C[C@H](N)[C@H](O)[C@H](C)O2)C1)C(=O)c1c(O)cccc1C3=O => COc1cccc2c1C(=O)c1c(O)c3c(c(O)c1C2=O)C[C@@](O)(C(C)=O)C[C@@H]3O[C@H]1C[C@H](N)[C@H](O)[C@H](C)O1 (DnrK has a broad substrate specificity and can methylate other anthracyclines in addition to carminomycin, for instance ϵ-rhodomycin T) [intermediate]
  reaction SMARTS: [#6:1]/[#6@@:2]1-[#8:7]-[#6@@:6](\[#8:8]/[#6@@:9]2-[#6:18]3:[#6:13](:[#6:14](-[#8:31]):[#6:15]4-[#6:24](=[#8:25])-[#6:23]5:[#6:26]:[#6:27]:[#6:28]:[#6:29](-[#8:30]):[#6:22]:5-[#6:20](=[#8:21])-[#6:16]:4:[#6:17]:3-[#8:19])-[#6:12]-[#6@@:11](/[#8:35])(\[#6:32](-[#6:34])=[#8:33])-[#6:10]-2)-[#6:5]-[#6@:4](/[#7:36])-[#6@@:3]-1/[#8:37]>>[#6:1]/[#6@@:2]1-[#8:7]-[#6@@:6](\[#8:8]/[#6@@:9]2-[#6:18]3:[#6:13](:[#6:14](-[#8:31]):[#6:15]4-[#6:24](=[#8:25])-[#6:23]5:[#6:26]:[#6:27]:[#6:28]:[#6:29](-[#8:30]-[#6]):[#6:22]:5-[#6:20](=[#8:21])-[#6:16]:4:[#6:17]:3-[#8:19])-[#6:12]-[#6@@:11](/[#8:35])(\[#6:32](-[#6:34])=[#8:33])-[#6:10]-2)-[#6:5]-[#6@:4](/[#7:36])-[#6@@:3]-1/[#8:37]
  Rhea 38311, EC 2.1.1.292
  evidence: Heterologous expression, In vitro assay; doi:10.1128/jb.175.12.3900-3904.1993, doi:10.1074/jbc.M407081200

References: doi:10.1128/jb.175.12.3900-3904.1993